Organism: not recorded

Reactions catalysed:
7a-Hydroxy-O-carbamoyl-deacetylcephalosporin C + S-Adenosylmethionine <=> Cephamycin C + S-Adenosylhomocysteine

Enzyme or complex: CmcI hydroxylase (cmcI, UniProt F8LFQ4)